Type: complex
Organism: Homo sapiens

Curated causal relations that act on it:
- 3b (ORF3b protein, Severe acute respiratory syndrome-related coronavirus) up-regulates the activity of [this complex] (indirect).
  Evidence (PMID 21561061; Homo sapiens): SARS-CoV Accessory Protein 3b Induces AP-1 TranscriptionalActivity
- N (Nucleoprotein, Severe acute respiratory syndrome-related coronavirus) up-regulates the activity of [this complex].
  Evidence (PMID 14623261; Homo sapiens): Taken together, we have shown that the coronavirus N protein can activate AP-1 signal transduction pathway.
- PML-RARalpha (fusion protein) up-regulates the activity of [this complex] (indirect).
  Evidence (PMID 8415704; Homo sapiens, MCF-7 cell): PML-RAR alpha chimera cooperates with c-Jun and, strikingly, with c-Fos to stimulate the transcription of both synthetic and natural reporter genes containing an AP-1 site
- AML1-ETO (fusion protein) up-regulates the activity of [this complex] by binding.
  Evidence (PMID 10208431; Homo sapiens, Kasumi-1 cell): The AML1/ETO fusion protein is essential to the development of t(8;21) acute myeloid leukemia (AML) and is well recognized for its dominant-negative effect on the coexisting wild-type protein AML1. On physical interaction, AML1/ETO can form a complex with wild-type AML1 on chromatin, and the runt homology domain of both proteins are responsible for their interactions. More importantly, the relative binding signals of AML1 and AML1/ETO on chromatin determine which genes are repressed or activated by AML1/ETO. Further analysis of coregulators indicates that AML1/ETO transactivates gene expression through recruiting AP-1 to the AML1/ETO-AML1 complex. AML1/ETO transactivates gene expression through recruiting AP-1 to the AML1/ETO-AML1 complex
- ESR1 (Estrogen receptor) up-regulates the activity of [this complex] by binding.
  Evidence (PMID 18247370; Homo sapiens): The primary conclusion of the results reported here is that ERα and c‐jun, c‐fos and ATF‐2, but not Fra‐2 AP‐1 factors interact "in vivo" with specific estrogen‐responsive regulatory sequences and AP‐1 cis‐elements within the F promoter of the human ERα gene in osteoblast‐like SaOS‐2 cells.
- JNK (protein family: MAPK8, MAPK9, MAPK10) up-regulates the activity of [this complex] by binding.
  Evidence (PMID 24315690; Homo sapiens): In addition to the possible regulation of the transcription factor c-Jun by phosphorylation via the c-Jun N-terminal kinase (JNK) or the kinases ERK1, ERK2 and GSK3β, further signaling pathways lead to an up-regulation of c-Jun protein and thus AP-1 activity
- SMAD2/SMAD4 (complex: SMAD4, SMAD2) up-regulates the activity of [this complex] by binding.
  Evidence (PMID 22926518; Homo sapiens): The activated TGFβ type I receptor kinase propagates the signal within the cell through phosphorylation of the receptor-regulated (R-)Smad proteins Smad2 and Smad3 at their extreme carboxyl-terminal serine residues.1, 2 The activated R-Smads then form heteromeric complexes with the common-partner (Co-)Smad, Smad4, and accumulate in the nucleus, where they can bind DNA and regulate gene expression. The Smads control gene expression in a cell type-specific manner by interacting with other proteins, such as AP-1, AP-2 and Ets transcription factors and specific co-activators and co-repressors.
- SMAD3/SMAD4 (complex: SMAD3, SMAD4) up-regulates the activity of [this complex] by binding.
  Evidence (PMID 22926518; Homo sapiens): The activated TGFβ type I receptor kinase propagates the signal within the cell through phosphorylation of the receptor-regulated (R-)Smad proteins Smad2 and Smad3 at their extreme carboxyl-terminal serine residues.1, 2 The activated R-Smads then form heteromeric complexes with the common-partner (Co-)Smad, Smad4, and accumulate in the nucleus, where they can bind DNA and regulate gene expression. The Smads control gene expression in a cell type-specific manner by interacting with other proteins, such as AP-1, AP-2 and Ets transcription factors and specific co-activators and co-repressors.
  Evidence (PMID 9732876; Homo sapiens): Smad3 and smad4 also act together with c-jun and c-fos to activate transcription in response to tgf-beta, through a tgf-beta-inducible association of c-jun with smad3 and an interaction of smad3 and c-fos
- TEAD (protein family: TEAD1, TEAD4, TEAD2, TEAD3) up-regulates the activity of [this complex] by binding.
  Evidence (PMID 26258633; Homo sapiens): YAP/TAZ/TEAD and AP-1 form a complex that synergistically activates target genes directly involved in the control of S-phase entry and mitosis.
- ERK1/2 (protein family: MAPK3, MAPK1) up-regulates [this complex] by phosphorylation at Thr331 (CTPVVTCtPSCTAYT), Ser374 (PSSDSLSsPTLLAL), Thr232 (GGLPEVAtPESEEAF), Thr325 (TELEPLCtPVVTCTP).
  Evidence (PMID 12972619; Homo sapiens): In a previous study we have observed that exposure of nih 3t3 cells to pdgf or serum leads to c-fos phosphorylation by erk on specific residues, thr232, thr325, thr331, and ser374, within the cooh-terminal c-fos tad we have recently shown that erk phosphorylates multiple residues within the carboxylterminal transactivation domain (tad) of c-fos, thus resulting in its increased transcriptional activity.
  Evidence (PMID 7816602; Homo sapiens): Phosphorylation of the c-fos and c-jun hob1 motif stimulates its activation capacity here we show that the hob1-containing activation domain of c-fos is stimulated by ha-ras in vivo and phosphorylated by a map kinase family member in vitro and that mutating t232 to ala abolishes both functions.
- MAPK8 (Mitogen-activated protein kinase 8) up-regulates the activity of [this complex] by phosphorylation at Ser73 (VGLLKLAsPELERLI), Ser63 (KNSDLLTsPDVGLLK).
  Evidence (PMID 8137421; Chlorocebus aethiops, COS-7 cell): JNK1 binds to the c-Jun transactivation domain and phosphorylates it on Ser-63 and Ser-73. The effect on AP-1 transcriptional activity results, in part, from enhanced phosphorylation of the c-Jun NH2-terminal activation domain.
  Evidence (PMID 8137421; Chlorocebus aethiops, COS cell): The jnk-mediated phosphorylation of both ser63 and ser73 within the transactivation domain of c-jun potentiates its transcriptional activity.
- miR-155 (microRNA) increases the expression of [this complex] by post transcriptional regulation.
  Evidence (PMID 19219026; Homo sapiens): Here we report that the c-Myc (hereafter referred to as Myc) oncogenic transcription factor, which is known to regulate microRNAs and stimulate cell proliferation, transcriptionally represses miR-23a and miR-23b, resulting in greater expression of their target protein, mitochondrial glutaminase, in human P-493 B lymphoma cells and PC3 prostate cancer cells.
- EPAS1 (Endothelial PAS domain-containing protein 1) down-regulates the activity of [this complex] by binding.
  Evidence (PMID 24383088; Homo sapiens, MCF-7 cell): Co-transfection experiments revealed that HIF-2α had greater potency on the GLIS1 promoter activation than HIF-1α. Subsequent studies using wild-type and mutant HIF-2α demonstrated that DNA binding activity was not necessary but TADs were critical for GLIS1 induction. Finally, co-transfection experiments indicated that HIF-2α cooperated with AP-1 family members in upregulating GLIS1 transcription. These results suggest that the hypoxic signaling pathway may play a pivotal role in regulating the reprogramming factor GLIS1, via non-canonical mechanisms involving partner transcription factor rather than by direct HIF transactivation.
- FOS (Protein c-Fos) is a component of [this complex].
  Evidence (PMID 1904542; Homo sapiens): The proteins encoded by the proto-oncogenes c-fos and c-jun (Fos and Jun, respectively) form a heterodimeric complex that regulates transcription by interacting with the DNA-regulatory element known as the activator protein 1 (AP-1) binding site.
  Evidence (PMID 3142692; in vitro): The c-Jun and c-fos proto-oncogenes encode proteins that form a complex which regulates transcription from promoters containing AP-1 activation elements. c-Jun has specific DNA binding activity, while c-Fos has homology to the putative DNA binding domain of c-Jun.
  Evidence (PMID 25875593; Homo sapiens): C-Fos dimerizes with c-Jun to form the transcription activator protein-1 (AP-1) which binds to the specific recognition site.
  Evidence (PMID 2467839; in vitro): The protein products of the fos (Fos) and jun (Jun) proto-oncogenes have been shown to associate with a DNA element known as the transcription factor activator protein-1 (AP-1) binding site. Jun (previously known as the Fos-binding protein p39) and Fos form a protein complex in the nucleus. These data demonstrate a cooperative interaction between the protein products of two proto-oncogenes with a DNA element involved in transcriptional regulation.
- JUN (Transcription factor Jun) is a component of [this complex].
  Evidence (PMID 1904542; Homo sapiens): The proteins encoded by the proto-oncogenes c-fos and c-jun (Fos and Jun, respectively) form a heterodimeric complex that regulates transcription by interacting with the DNA-regulatory element known as the activator protein 1 (AP-1) binding site.
  Evidence (PMID 25875593; Homo sapiens): C-Fos dimerizes with c-Jun to form the transcription activator protein-1 (AP-1) which binds to the specific recognition site.
  Evidence (PMID 3142692; in vitro): The c-Jun and c-fos proto-oncogenes encode proteins that form a complex which regulates transcription from promoters containing AP-1 activation elements. c-Jun has specific DNA binding activity, while c-Fos has homology to the putative DNA binding domain of c-Jun.
  Evidence (PMID 2467839; in vitro): The protein products of the fos (Fos) and jun (Jun) proto-oncogenes have been shown to associate with a DNA element known as the transcription factor activator protein-1 (AP-1) binding site. Jun (previously known as the Fos-binding protein p39) and Fos form a protein complex in the nucleus. These data demonstrate a cooperative interaction between the protein products of two proto-oncogenes with a DNA element involved in transcriptional regulation.

Regulated entity: AP1
Identifier: SIGNOR-C154
Members: FOS, JUN